Data on one enzyme class from the literature (BRENDA) (part 6 of 6)
Natural substrates and products in Schizosaccharomyces pombe 972: ATP + H2O -> ADP + phosphate [Sabouri 2015, Wallgren 2016]
Substrates and products in Schizosaccharomyces pombe 972: various oligonucleotides and G4 polymorphic DNA structures are used as substrates. G4 structures are stabilized by the presence of cations, such as Na+ and K+, and the stability and the structure formed can differ depending on the cation species, the ionic strength and the sequence of the oligonucleotide. Determination of G4 consensus motifs from Schizosaccharomyces pombe rDNA and telomeric regions, substrate specificity, detailed overview. nPfh1 unwinds Schizosaccharoyces pombe rDNA and telomeric G4 DNA in vitro, and unwinds Phen-DC3-stabilized G4 structures. The ATP hydrolysis for the telomeric oligonucleotide is lower than for the rDNA oligonucleotide [Wallgren 2016]
Natural substrates and products in Sulfurisphaera tokodaii DSM 16993: ATP + H2O -> ADP + phosphate (the enzyme physically interacts with StoHjc, the Holliday junction-specific endonuclease from Sulfolobus tokodaii. The unwinding activity of the helicase (StoHjm) is inhibited by StoHjc in vitro. These results may suggest that the Hjm/Hel308 family helicases, in association with Hjc endonucleases, are involved in processing of stalled replication forks) [Li 2008]
Substrates and products in Sulfurisphaera tokodaii DSM 16993: ATP + H2O -> ADP + phosphate (the enzyme unwinds DNA in both 3'-to-5' and 5'-to-3' directions. The enzyme exhibits structure-specific single-stranded-DNA-annealing and fork regression activities in vitro) [Li 2008]
Natural substrates and products in Thermococcus kodakarensis ATCC BAA-918 / Thermococcus kodakarensis JCM 12380: ATP + H2O -> ADP + phosphate [Hidese 2018]
Substrates and products in Thermococcus kodakarensis ATCC BAA-918 / Thermococcus kodakarensis JCM 12380: the ATPase activity of Tk-Upf1 is determined using the single-stranded DNA (ssDNA) N-DNA70. When a 5' or 3' overhung mis-annealed primer is included as a competitive primer along with specific primers, noise DNAs derived from the misannealed primer are eliminated in the presence of Tk-Upf1. Among various double-stranded DNA (dsDNA) substrates (forked, 5' overhung, 3' overhung, and blunt-ended duplex), Tk-Upf1 has the highest unwinding activity toward 5' overhung DNAs. Noise DNAs are also eliminated in the presence of Tk-Upf1. Tk-Upf1 fully unwinds forked DNA, and has highest activity toward 5'-overhung DNA. Low activity with 3' overhung and blunt-ended duplex DNA, effect of Tk-Upf1 on PCR specificity. The enzyme unwinds mis-annealed primer/ template duplexes from the 5'-terminus during the annealing step of PCR, whereas primers perfectly bound to the target region are slightly peeled off by Tk-Upf1 [Hidese 2018]
Natural substrates and products in Schizosaccharomyces pombe ATCC 24843: ATP + H2O -> ADP + phosphate [Sabouri 2015]
Natural substrates and products in Saccharomyces cerevisiae ATCC 204508: ATP + H2O -> ADP + phosphate [Nickens 2018]
Substrates and products in Saccharomyces cerevisiae ATCC 204508: Saccharomyces cerevisiae Hrq1 and Pif1 DNA helicases synergistically modulate telomerase activity in vitro. The helicases alone have equal-but-opposite biphasic effects on telomerase, with Hrq1 stimulating activity at high concentrations. When the helicases are combined in reactions, they synergistically inhibit or stimulate telomerase activity depending on which helicase is catalytically active. Hrq1 affects telomerase activity by a different mechanism than Pif1. Pif1 helicase activity is stimulated by RNA-DNA hybrids [Nickens 2018]
Substrates and products in Escherichia phage T7: DNA -> ? (the DNA strand separation is 5'-3' along one strand of double-stranded DNA. The 3'-tail is required for enzyme unwinding process, no matter whether it is single-stranded or double-stranded. When the enzyme cannot continue unwinding because of the high GC content in DNA sequence, it dissociates from the single-stranded DNA or slips back to the initial position very quickly because of the annealing stress) [Chen 2018]
Cofactors in Escherichia phage T7: dTTP [Chen 2018]
Substrates and products in Pyrococcus horikoshii DSM 12428: ATP + H2O -> ADP + phosphate (DNA helicase activity in 5' to 3' direction) [Higashibata 2003]
Substrates and products in Sulfolobus islandicus Rey15A: helicase HerA also has ATPase activity [Huang 2015]
Substrates and products in Deinococcus radiodurans ATCC 13939: the enzyme shows 5`-3` translocation directionality [Saikrishnan 2009]
Substrates and products in Mycobacterium tuberculosis H37Rv: the enzyme has both helicase activity (5' to 3' DNA unwinding activity) and single-stranded DNA-dependent ATPase activity. ATP and dATP are preferred over the other NTPs and dNTPs. No helicase activity is detected when nonhydrolyzable ADP is added [Zhang 2014b]
Substrates and products in Helicobacter pylori 26695: partial duplex DNA -> ? (the enzyme shows strong 5 to 3 helicase and ATPase activity and can also use UTP, CTP, GTP and dATP as energy source, Ca2+ as a co-factor and untailed substrate for the helicase activity. When dCTP, dGTP, dTTP, ADP or ATPgammaS are included in the reaction mixture instead of ATP, no helicase activity is detected) [Soni 2003]

Enzyme: EC 5.6.2.3: DNA 5'-3' helicase.
Protein in Schizosaccharomyces pombe 972: pfh1 (Q9UUA2) [Sabouri 2015, Wallgren 2016]; chl1 (O14147) [He 2022]
Protein in Sulfurisphaera tokodaii DSM 16993: hel308 (Q974S1) [Li 2008]
Protein in Thermococcus kodakarensis ATCC BAA-918 / Thermococcus kodakarensis JCM 12380: TK0178 (Q5JFK3) [Hidese 2018]
Protein in Schizosaccharomyces pombe ATCC 24843: pfh1 (Q9UUA2) [Sabouri 2015]; chl1 (O14147) [He 2022]
Protein in Saccharomyces cerevisiae ATCC 204508: PIF1 (P07271) [Nickens 2018]
Protein in Escherichia phage T7: studied in [Chen 2018]
Protein in Pyrococcus horikoshii DSM 12428: PH0109 (O57849) [Higashibata 2003]
Protein in Sulfolobus islandicus Rey15A: studied in [Huang 2015]
Protein in Deinococcus radiodurans ATCC 13939: recD2 (Q9RT63) [Saikrishnan 2009]
Protein in Mycobacterium tuberculosis H37Rv: studied in [Zhang 2014b]
Protein in Helicobacter pylori 26695: studied in [Soni 2003]
Protein in Saccharolobus solfataricus P2: studied in [Blackwood 2012]
Protein in Schizosaccharomyces pombe YSA60: studied in [McDonald 2014]

References:
[Higashibata 2003] Higashibata, H.; Kikuchi, H.; Kawarabayasi, Y.; Matsui, I. Helicase and nuclease activities of hyperthermophile Pyrococcus horikoshii Dna2 inhibited by substrates with RNA segments at 5-end (2003), J. Biol. Chem., 278, 15983-15990.
[Li 2008] Li, Z.; Lu, S.; Hou, G.; Ma, X.; Sheng, D.; Ni, J.; Shen, Y. Hjm/Hel308A DNA helicase from Sulfolobus tokodaii promotes replication fork regression and interacts with Hjc endonuclease in vitro (2008), J. Bacteriol., 190, 3006-3017.
[Blackwood 2012] Blackwood, J.K.; Rzechorzek, N.J.; Abrams, A.S.; Maman, J.D.; Pellegrini, L.; Robinson, N.P. Structural and functional insights into DNA-end processing by the archaeal HerA helicase-NurA nuclease complex (2012), Nucleic Acids Res., 40, 3183-3196.
[Hidese 2018] Hidese, R.; Kawato, K.; Nakura, Y.; Fujiwara, A.; Yasukawa, K.; Yanagihara, I.; Fujiwara, S. Thermostable DNA helicase improves the sensitivity of digital PCR (2018), Biochem. Biophys. Res. Commun., 495, 2189-2194 .
[Sabouri 2015] Sabouri, N.; Capra, J.; Zakian, V. The essential Schizosaccharomyces pombe Pfh1 DNA helicase promotes fork movement past G-quadruplex motifs to prevent DNA damage (2015), BMC Biol., 12, 101 .
[Nickens 2018] Nickens, D.G.; Rogers, C.M.; Bochman, M.L. The Saccharomyces cerevisiae Hrq1 and Pif1 DNA helicases synergistically modulate telomerase activity in vitro (2018), J. Biol. Chem., 293, 14481-14496 .
[Wallgren 2016] Wallgren, M.; Mohammad, J.B.; Yan, K.P.; Pourbozorgi-Langroudi, P.; Ebrahimi, M.; Sabouri, N. G-rich telomeric and ribosomal DNA sequences from the fission yeast genome form stable G-quadruplex DNA structures in vitro and are unwound by the Pfh1 DNA helicase (2016), Nucleic Acids Res., 44, 6213-6231 .
[Chen 2018] Chen, Z.; Ma, J.; Huang, X.; Jia, Q.; Xu, C.; Zhang, H.; Lu, Y. T7 helicase unwinding and stand switching investigated via single-molecular technology (2018), Acta Phys. Sin., 67, 118201 .
[Huang 2015] Huang, Q.; Liu, L.; Liu, J.; Ni, J.; She, Q.; Shen, Y. Efficient 5'-3' DNA end resection by HerA and NurA is essential for cell viability in the crenarchaeon Sulfolobus islandicus (2015), BMC Mol. Biol., 16, 2-2 .
[Saikrishnan 2009] Saikrishnan, K.; Powell, B.; Cook, N.; Webb, M.; Wigley, D. Mechanistic basis of 5'-3' translocation in SF1B helicases (2009), Cell, 137, 849-859 .
[McDonald 2014] McDonald, K.; Sabouri, N.; Webb, C.; Zakian, V. The Pif1 family helicase Pfh1 facilitates telomere replication and has an RPA-dependent role during telomere lengthening (2014), DNA Repair, 24, 80-86 .
[Zhang 2014b] Zhang, H.; Zhang, Z.; Yang, J.; He, Z.G. Functional characterization of DnaB helicase and its modulation by single-stranded DNA binding protein in Mycobacterium tuberculosis (2014), FEBS J., 281, 1256-1266 .
[Soni 2003] Soni, R.K.; Mehra, P.; Choudhury, N.R.; Mukhopadhyay, G.; Dhar, S.K. Functional characterization of Helicobacter pylori DnaB helicase (2003), Nucleic Acids Res., 31, 6828-6840 .
[He 2022] He, D.; Du, Z.; Xu, H.; Bao, X. Chl1, an ATP-dependent DNA helicase, inhibits DNA RNA hybrids formation at DSB sites to maintain genome stability in S. pombe (2022), Int. J. Mol. Sci., 23, 6631.